# alpha-Hydroxy-N-desmethyltamoxifen
KEGG compound C16549

Properties
- Formula: C25H27NO2
- Exact mass: 373.2042
- Mol weight: 373.49

Reactions
- N-Desmethyltamoxifen + NADPH + H+ + Oxygen <=> alpha-Hydroxy-N-desmethyltamoxifen + H2O + NADP+ (R08274, EC 1.14.14.-)

Pathways
- Drug metabolism - cytochrome P450 (map00982)

Cross-references
- PubChem: 51090878
- ChEBI: 80557
- J-GLOBAL: J573.431B
